yrbD
Bacillus subtilis 168, DBTBS 4.1

Genes
Genes Synonyms Direction Genome position Function COG ID
yrbD
+ 2841611..2843065 COG1115E

Operon evidence: Northern blotting (1.5 kb transcript)
Reference: Yoshida K, et al. (2003)

Promoters

No Data

Terminator

Terminator sequence Absolute position Position from stop codon Free energy [kcal/mol] Downstream of
TAAAACCGGCCCGATATGACCTCGTGCCGGTTTTTTATGAACGAT
     >>>>>>>>>       <<<<<<<<<
2843077..2843101
12..36
-13.4
yrbD
